Reaction: octanoyl-CoA + carboxyacetyl-[acyl-carrier protein] = CO2 + CoA + 3-Oxodecanoyl-[acp]
Not balanced or not checked.
Compounds:
- octanoyl-CoA (MNXM1093479; chebi:57386), C29H46N7O17P3S, charge -4, SMILES CCCCCCCC(=O)SCCNC(=O)CCNC(=O)[C@H](O)C(C)(C)COP(=O)([O-])OP(=O)([O-])OC[C@H]1O[C@@H](N2C=NC3=C2N=CN=C3N)[C@H](O)[C@@H]1OP(=O)([O-])[O-]
- carboxyacetyl-[acyl-carrier protein] (MNXM731937; chebi:17330), C3H3O3S*, charge 0, SMILES [*]SC(=O)CC(=O)O
- CO2 (MNXM13; chebi:16526), CO2, charge 0, SMILES O=C=O
- CoA (MNXM727276; chebi:57287), C21H32N7O16P3S, charge -4, SMILES CC(C)(COP(=O)([O-])OP(=O)([O-])OC[C@H]1O[C@@H](N2C=NC3=C2N=CN=C3N)[C@H](O)[C@@H]1OP(=O)([O-])[O-])[C@@H](O)C(=O)NCCC(=O)NCCS
- 3-Oxodecanoyl-[acp] (MNXM728592; chebi:1634), C10H17O2S*, charge 0, SMILES [*]SC(=O)CC(=O)CCCCCCC

The same reaction in each source database:
- KEGG: Octanoyl-CoA + Malonyl-[acyl-carrier protein] <=> 3-Oxodecanoyl-[acp] + CoA + CO2

Names: octanoyl-CoA:malonyl-[acyl-carrier protein] C-heptanoyltransferase (decarboxylating, CoA-forming); beta-ketodecanoyl-[acyl-carrier-protein] synthase
EC numbers: 2.3.1.207 (beta-ketodecanoyl-[acyl-carrier-protein] synthase)
Source identifiers: KEGG R10172
MetaNetX MNXR150767
